ednraa (ZFIN:ZDB-GENE-010906-2)
Organism: Danio rerio
Type: Gene Ontology causal activity model

Annotated activities:
- ednraa acts causally upstream of or within regulation of proton transport [mutant phenotype: PMID 24424055]
- ednraa acts causally upstream of or within developmental pigmentation [mutant phenotype: PMID 9007256]
- ednraa acts causally upstream of or within cartilage development [genetic interaction: PMID 25772936]